The ABA-induced [cAMP]i increase and ATP release
Abscisic Acid Transport in Human Erythrocytes. Tiziana Vigliarolo, et al. J Biol Chem. 2015 May 22;290(21):13042-13052. PMC4505561, FIGURE 8

Schematic representation of the ABA-induced [cAMP]i increase and ATP release. In the microcirculation, paracrine ABA produced by inflammatory cells enters into RBC across Band 3. Intracellular ABA binds and activates the LANCL2 receptor with consequent activation of AC and overproduction of cAMP. Downstream of the cAMP increase, ATP is released from erythrocytes. Specific inhibitors of the ABA signaling pathway are indicated by dashed arrows. DIDS, a Band 3 inhibitor; #10, a synthetic ABA antagonist of the LANCL2 receptor; ddA, a adenylate cyclase inhibitor; I-PKA, a PKA-specific myristoylated peptide inhibitor.

Text mining of the figure suggests these Homo sapiens genes: ADCY10, LANCL2, ADCY2, ADCY4, ADCY7, ADCY1, ADCY8, ADCY9, ADCY3, ADCY5, ADCY6
